MNXR114916: prolyl hydroxylase

Reaction: 2-oxoglutarate + O2 + L-proline residue = CO2 + succinate + 4-hydroxy-L-proline residue
Mass and charge balanced.
Compounds:
- 2-oxoglutarate (MNXM1368744; chebi:16810), C5H4O5, charge -2, SMILES O=C([O-])CCC(=O)C(=O)[O-]
- O2 (MNXM735438; chebi:15379), O2, charge 0, SMILES O=O
- L-proline residue (MNXM738619; chebi:50342), C5H7NO*2, charge 0, SMILES [*]C(=O)[C@@H]1CCCN1[*]
- CO2 (MNXM13; chebi:16526), CO2, charge 0, SMILES O=C=O
- succinate (MNXM25; chebi:30031), C4H4O4, charge -2, SMILES O=C([O-])CCC(=O)[O-]
- 4-hydroxy-L-proline residue (MNXM93067; chebi:90860), C5H7NO2*2, charge 0, SMILES [*]C(=O)[C@@H]1CC(O)CN1[*]
EC numbers: 1.14.11.2 (procollagen-proline 4-dioxygenase); 1.14.11.29 (hypoxia-inducible factor-proline dioxygenase)

The same reaction in each source database:
- MetaCyc 1.14.11.2-RXN: a [procollagen]-L-proline + 2-oxoglutarate + dioxygen => a [procollagen] trans 4-hyroxy-L-proline + succinate + CO2
- MetaCyc RXN-11320: a [hypoxia inducible factor (HIF) alpha subunit]-L-proline + 2-oxoglutarate + dioxygen => a [hypoxia inducible factor (HIF) alpha subunit]-trans 4-hyroxy-L-proline + succinate + CO2
- ModelSEED rxn17063 (prolyl hydroxylase; 1.14.11.2-RXN.c; collagen proline hydroxylase; hydroxylase, collagen proline; peptidyl proline hydroxylase; procollagen-L-proline,2-oxoglutarate:oxygen oxidoreductase (4-hydroxylating); procollagen-proline 4-dioxygenase; procollagen-proline dioxygenase; proline hydroxylase; proline protocollagen hydroxylase; proline, 2-oxoglutarate dioxygenase; proline,2-oxoglutarate 4-dioxygenase; prolyl 4-hydroxylase; prolyl-glycyl-peptide, 2-oxoglutarate:oxygen oxidoreductase, 4-hydroxylating; prolylprotocollagen dioxygenase; prolylprotocollagen hydroxylase; protocollagen hydroxylase; protocollagen proline 4-hydroxylase; protocollagen proline dioxygenase; protocollagen proline hydroxylase; protocollagen prolyl hydroxylase): O2 + 2-Oxoglutarate + Procollagen L-proline = CO2 + Succinate + [procollagen] trans 4-hyroxy-L-proline
